hsa-miR-1289
Homo sapiens, miRTarBase

Content: experimentally tested microRNA to target interactions; genes are those of the organism named

Repressed targets with strong evidence (1):
- ATP4A (ATPase H+/K+ transporting subunit alpha): Luciferase reporter assay, qRT-PCR, Western blot (site uucuuaggacuccaguccag); PMID 24503769

Weak evidence from HITS-CLIP, PMID 19536157 (3):
DMRT2 FNBP4 GDF7

Weak evidence from HITS-CLIP, PMID 21572407 (3):
- ORAI2 (ORAI calcium release-activated calcium modulator 2)
- RFK (riboflavin kinase)
- RRP7A (ribosomal RNA processing 7 homolog A)

Weak evidence from HITS-CLIP, PMID 22927820 (2):
ACOT9 GJD2

Weak evidence from HITS-CLIP, PMID 23313552 (6):
- ATP5MC1 (ATP synthase membrane subunit c locus 1)
- CAMKK2 (calcium/calmodulin dependent protein kinase kinase 2)
- RCC2 (regulator of chromosome condensation 2)
- SLC26A2 (solute carrier family 26 member 2)
- SSR2 (signal sequence receptor subunit 2)
- TNFRSF10B (TNF receptor superfamily member 10b)

Weak evidence from HITS-CLIP, PMID 23824327 (39):
- KIAA0930 (KIAA0930)
- ANKRD9 (ankyrin repeat domain 9)
- GARIN1A (golgi associated RAB2 interactor 1A)
- SKAP2 (src kinase associated phosphoprotein 2)
- TIMM8A (translocase of inner mitochondrial membrane 8A)
- ADAMTS4 (ADAM metallopeptidase with thrombospondin type 1 motif 4)
- THAP1 (THAP domain containing 1)
- JPH2 (junctophilin 2)
- RUNDC1 (RUN domain containing 1)
- MYCBP (MYC binding protein)
- SH2B3 (SH2B adaptor protein 3)
- IL10RB (interleukin 10 receptor subunit beta)
- SLC25A33 (solute carrier family 25 member 33)
- BPNT1 (3'(2'), 5'-bisphosphate nucleotidase 1)
- CCR6 (C-C motif chemokine receptor 6)
- C1orf50 (chromosome 1 open reading frame 50)
- FSD2 (fibronectin type III and SPRY domain containing 2)
- HYCC2 (hyccin PI4KA lipid kinase complex subunit 2)
- ZNF440 (zinc finger protein 440)
- SLC35F6 (solute carrier family 35 member F6)
- ZNF429 (zinc finger protein 429)
- DCTN6 (dynactin subunit 6)
- LRRC2 (leucine rich repeat containing 2)
- SMPD1 (sphingomyelin phosphodiesterase 1)
- OCIAD2 (OCIA domain containing 2)
- IKZF3 (IKAROS family zinc finger 3)
- ZNF573 (zinc finger protein 573)
- SCN2B (sodium voltage-gated channel beta subunit 2)
- UBE2V2 (ubiquitin conjugating enzyme E2 V2)
- SEMA7A (semaphorin 7A (JohnMiltonHagen blood group))
- SLC30A3 (solute carrier family 30 member 3)
- FGD6 (FYVE, RhoGEF and PH domain containing 6)
- NUBPL (NUBP iron-sulfur cluster assembly factor, mitochondrial)
- GTF2H5 (general transcription factor IIH subunit 5)
- ELP2 (elongator acetyltransferase complex subunit 2)
- PRR23A (proline rich 23A)
- C2orf15 (chromosome 2 open reading frame 15)
- LRAT (lecithin retinol acyltransferase)
- SLC25A16 (solute carrier family 25 member 16)

Weak evidence from HITS-CLIP, PMID 24906430 (1):
- ANG (angiogenin)

Weak evidence from HITS-CLIP, PMID 27418678 (33):
- PIGM (phosphatidylinositol glycan anchor biosynthesis class M)
- ELMOD1 (ELMO domain containing 1)
- FFAR2 (free fatty acid receptor 2)
- H2AC12 (H2A clustered histone 12)
- RNF125 (ring finger protein 125)
- ZNF708 (zinc finger protein 708)
- OSTF1 (osteoclast stimulating factor 1)
- DNAL1 (dynein axonemal light chain 1)
- ZNF431 (zinc finger protein 431)
- MCOLN2 (mucolipin TRP cation channel 2)
- NFKBIB (NFKB inhibitor beta)
- CERS4 (ceramide synthase 4)
- ZNF426 (zinc finger protein 426)
- MAGT1 (magnesium transporter 1)
- HSPA4L (heat shock protein family A (Hsp70) member 4 like)
- GMEB1 (glucocorticoid modulatory element binding protein 1)
- HOOK3 (hook microtubule tethering protein 3)
- RAB9A (RAB9A, member RAS oncogene family)
- ATP5PB (ATP synthase peripheral stalk-membrane subunit b)
- TAOK1 (TAO kinase 1)
- EPB42 (erythrocyte membrane protein band 4.2)
- ZC2HC1C (zinc finger C2HC-type containing 1C)
- CLDN19 (claudin 19)
- APOA1 (apolipoprotein A1)
- PNPLA3 (patatin like domain 3, 1-acylglycerol-3-phosphate O-acyltransferase)
- PRELID2 (PRELI domain containing 2)
- ANKS4B (ankyrin repeat and sterile alpha motif domain containing 4B)
- POLR3A (RNA polymerase III subunit A)
- LPIN1 (lipin 1)
- SWSAP1 (SWIM-type zinc finger 7 associated protein 1)
- TECPR1 (tectonin beta-propeller repeat containing 1)
- CALCOCO2 (calcium binding and coiled-coil domain 2)
- ZBTB37 (zinc finger and BTB domain containing 37)

Weak evidence from PAR-CLIP, PMID 20371350 (1):
MYO1C

Weak evidence from PAR-CLIP, PMID 21572407 (4):
EIF5A EIF5AL1 H2BC21 ZBTB8A

Weak evidence from PAR-CLIP, PMID 22012620 (4):
CENPA, KY, TIMM29, ZNF485

Weak evidence from PAR-CLIP, PMID 22100165 (1):
- VNN1 (vanin 1)

Weak evidence from PAR-CLIP, PMID 22291592 (1):
RGS6

Weak evidence from PAR-CLIP, PMID 23446348 (1):
YWHAH

Weak evidence from PAR-CLIP, PMID 23592263 (8):
KLF13, NUP133, PACS2, MEX3A, BICD2, SGPL1, ABHD14B, UCK2

Weak evidence from PAR-CLIP, PMID 24398324 (1):
RMND5A

Weak evidence from PAR-CLIP, PMID 26701625 (13):
- AMH (anti-Mullerian hormone)
- BCL2L1 (BCL2 like 1)
- BSG (basigin (Ok blood group))
- CAPNS1 (calpain small subunit 1)
- CIAO1 (cytosolic iron-sulfur assembly component 1)
- FBRS (fibrosin)
- JUNB (JunB proto-oncogene, AP-1 transcription factor subunit)
- MPP2 (MAGUK p55 scaffold protein 2)
- NR6A1 (nuclear receptor subfamily 6 group A member 1)
- PRSS8 (serine protease 8)
- SETD1B (SET domain containing 1B, histone lysine methyltransferase)
- SETD2 (SET domain containing 2, histone lysine methyltransferase)
- TMEM86B (transmembrane protein 86B)

Weak evidence from PAR-CLIP, PMID 27292025 (4):
DNAJB4 ZNF347 APOBEC4 HEATR5A
